A drug

Efficacy
- Antitussive, Opioid receptor agonist

Targets
- OPRM1

Pathways of the targets
- Neuroactive ligand-receptor interaction (hsa04080)

Metabolism
- Enzyme: CYP3A4; CYP2D6, CYP2B6, CYP2C19

Class
- Neuropsychiatric agent
- DG01564  Opioid receptor agonist
- DG01563  mu-Opioid receptor agonist
- Metabolizing enzyme substrate
- DG02919  CYP2B6 substrate
- DG01639  CYP2C19 substrate
- DG01644  CYP2D6 substrate
- DG01633  CYP3A/CYP3A4 substrate
- DG02913  CYP3A4 substrate

The drug described above: Hydrocodone polistirex (USAN)
KEGG drug D04461

Classification
- Anatomical Therapeutic Chemical (ATC) classification > R RESPIRATORY SYSTEM > R05 COUGH AND COLD PREPARATIONS > R05D COUGH SUPPRESSANTS, EXCL. COMBINATIONS WITH EXPECTORANTS > R05DA Opium alkaloids and derivatives > R05DA03 Hydrocodone
- Drug groups > Neuropsychiatric agent > DG01564  Opioid receptor agonist > DG01563  mu-Opioid receptor agonist > DG01075  Hydrocodone
- Drug groups > Metabolizing enzyme substrate > DG02919  CYP2B6 substrate > DG01075  Hydrocodone
- Drug groups > Metabolizing enzyme substrate > DG01639  CYP2C19 substrate > DG01075  Hydrocodone
- Drug groups > Metabolizing enzyme substrate > DG01644  CYP2D6 substrate > DG01075  Hydrocodone
- Drug groups > Metabolizing enzyme substrate > DG01633  CYP3A/CYP3A4 substrate > DG02913  CYP3A4 substrate > DG01075  Hydrocodone
- Target-based classification of drugs > G Protein-coupled receptors > Rhodopsin family > Opioid > OPRM1
- Drug metabolizing enzymes and transporters [br08309.html] > Drug metabolizing enzymes

Comment
- Opium alkaloid
- ATC code: R05DA03
- Chemical structure group: DG01075
- Product (DG01075): D03725<US>
- Product (mixture): D11075<US> D11076<US>

Cross-references
- PubChem: 47206323
